RHEA:78483: 2-amino-4-phosphonobutanoate + CTP = CMP-5'-(3-amino-3-carboxypropyl)phosphonate + diphosphate

Left side:
- 2-amino-4-phosphonobutanoate [2-amino-4-phosphonobutanoate(1−)]: CHEBI:229205; formula C4H9NO5P, charge -1; SMILES [NH3+]C(CCP(=O)([O-])O)C(=O)[O-]
- CTP [CTP(4−)]: CHEBI:37563; formula C9H12N3O14P3, charge -4; SMILES Nc1ccn([C@@H]2O[C@H](COP(=O)([O-])OP(=O)([O-])OP(=O)([O-])[O-])[C@@H](O)[C@H]2O)c(=O)n1
Right side:
- CMP-5'-(3-amino-3-carboxypropyl)phosphonate [CMP-5'-(3-amino-3-carboxypropyl)phosphonate(2−)]: CHEBI:229214; formula C13H20N4O12P2, charge -2; SMILES Nc1ccn([C@@H]2O[C@H](COP(=O)([O-])OP(=O)([O-])CCC([NH3+])C(=O)[O-])[C@@H](O)[C@H]2O)c(=O)n1
- diphosphate [diphosphate(3−)]: CHEBI:33019; formula HO7P2, charge -3; SMILES O=P([O-])([O-])OP(=O)([O-])O
Reaction SMILES (left to right): [NH3+]C(CCP(=O)([O-])O)C(=O)[O-].NC1=NC(=O)N([C@@H]2O[C@H](COP(=O)([O-])OP(=O)([O-])OP(=O)([O-])[O-])[C@@H](O)[C@H]2O)C=C1>>NC1=NC(=O)N([C@@H]2O[C@H](COP(=O)([O-])OP(=O)([O-])CCC([NH3+])C(=O)[O-])[C@@H](O)[C@H]2O)C=C1.O=P([O-])([O-])OP(=O)([O-])O
Status: approved, chemically balanced.

Enzymes curated in Swiss-Prot (1 proteins, 1 organisms):
- Streptomyces rubellomurinus (strain ATCC 31215): frbH, CMP-5'-(3-aminopropyl)phosphonate synthase (Q0ZQ41; physiological direction left-to-right; experimental; PMID:20142041)

Literature: PMID:20142041
